MNXR119545: reaction in the MetaNetX namespace

Reaction: 3-benzyl-3,6 -bis(cysteinyl)- 6-(hydroxymethyl)-diketopiperazine + 2 H2O = 3-benzyl-3,6 -dithio-6-(hydroxymethyl)-diketopiperazine + 2 pyruvate + 2 NH4(+)
Mass and charge balanced.
Compounds:
- 3-benzyl-3,6 -bis(cysteinyl)- 6-(hydroxymethyl)-diketopiperazine (MNXM147769; metacycM:CPD-17048), C18H24N4O7S2, charge 0, SMILES [NH3+][C@@H](CS[C@@]1(CO)NC(=O)[C@@](CC2=CC=CC=C2)(SC[C@H]([NH3+])C(=O)[O-])NC1=O)C(=O)[O-]
- H2O (WATER; mnx:WATER), H2O, charge 0, SMILES [H]O[H]
- 3-benzyl-3,6 -dithio-6-(hydroxymethyl)-diketopiperazine (MNXM147773; metacycM:CPD-17049), C12H14N2O3S2, charge 0, SMILES O=C1N[C@@](S)(CC2=CC=CC=C2)C(=O)N[C@@]1(S)CO
- pyruvate (MNXM23; chebi:15361), C3H3O3, charge -1, SMILES CC(=O)C(=O)[O-]
- NH4(+) (MNXM729302; chebi:28938), H4N, charge 1, SMILES [H][N+]([H])([H])[H]
EC numbers: 4.4.1

The same reaction in each source database:
- MetaCyc RXN-15683: 3-benzyl-3,6 -bis(cysteinyl)- 6-(hydroxymethyl)-diketopiperazine + 2 H2O => 3-benzyl-3,6 -dithio-6-(hydroxymethyl)-diketopiperazine + 2 ammonium + 2 pyruvate
- ModelSEED rxn41968: 2 H2O + 3-benzyl-3,6 -bis(cysteinyl)- 6-(hydroxymethyl)-DKP = 2 NH3 + 2 Pyruvate + 3-benzyl-3,6 -disulfanyl- 6-(hydroxymethyl)-DKP
